NrtR regulon
Bradyrhizobium sp. BTAi1, RegPrecise 3

Biological process: NAD biosynthesis
Effector: Adenosine diphosphate ribose
Regulator family: NrtR
Regulator locus tag: BBta_5113
Regulog: NrtR - Rhizobiales
Regulator type: Transcription factor
Regulation mode: repressor
Size: 3 genes in 2 operons
Method: comparative genomics reconstruction; positions are relative to the first gene's start codon

Regulated operons:
- nrtX-nrtY. Sites: TTAGTTGTACTGTCCAACTTA at -68 (score 5.9); TTAGTTGTCGTGACACACTTA at -46 (score 5.3). Genes: nrtX (BBta_5114): NrtR-regulated hypothetical OrfX, Band 7 protein domain; nrtY (BBta_5115): NrtR-regulated hypothetical OrfY, PpnK-type ATP-NAD kinase domain.
- nrtR. Sites: TAAGTGTGTCACGACAACTAA at -83 (score 5.3); TAAGTTGGACAGTACAACTAA at -61 (score 5.9). Genes: nrtR (BBta_5113): Nudix-related transcriptional regulator NrtR.
